Category: Lithium
Organism: Homo sapiens
Source: UniProt keyword, keyword

Members (4):
1. BPNT1, IMPA1, INPP1, SLC8B1